Organism: Polynucleobacter asymbioticus (strain DSM 18221 / CIP 109841 / QLW-P1DMWA-1) (Polynucleobacter necessarius subsp. asymbioticus)

Sub-pathway: beta-alanine from L-aspartate
Step 1 of 1: Aspartate 1-decarboxylase, gene panD (Pnuc_0652), UniProt A4SWK6, EC 4.1.1.11
  L-aspartate + H(+) = beta-alanine + CO2 [RHEA:19497]
  Cofactors: pyruvate
  Location: Cytoplasm
  Evidence for the pathway: by sequence model

Sub-pathway: (R)-pantothenate from (R)-pantoate and beta-alanine
Step 1 of 1: Pantothenate synthetase, gene panC (Pnuc_0644), UniProt A4SWJ8, EC 6.3.2.1
  (R)-pantoate + beta-alanine + ATP = (R)-pantothenate + AMP + diphosphate + H(+) [RHEA:10912]
  Location: Cytoplasm
  Evidence for the pathway: by sequence model

Pathway: (R)-pantothenate biosynthesis (cofactor biosynthesis) in Polynucleobacter asymbioticus (strain DSM 18221 / CIP 109841 / QLW-P1DMWA-1) (Polynucleobacter necessarius subsp. asymbioticus).
